Pathway: 2-deoxy-D-ribose 1-phosphate degradation
Organism: Staphylococcus aureus (strain bovine RF122 / ET3-1)

Class: Carbohydrate degradation

Sub-pathway: D-glyceraldehyde 3-phosphate and acetaldehyde from 2-deoxy-alpha-D-ribose 1-phosphate
Step 1 of 2: Phosphopentomutase, gene deoB (SAB0078), UniProt Q2YUU3, EC 5.4.2.7
  2-deoxy-alpha-D-ribose 1-phosphate = 2-deoxy-D-ribose 5-phosphate [RHEA:27658]
  alpha-D-ribose 1-phosphate = D-ribose 5-phosphate [RHEA:18793]
  Cofactors: Mn(2+)
  Location: Cytoplasm
  Evidence for the pathway: by sequence model
Step 2 of 2: Deoxyribose-phosphate aldolase 1, gene deoC1 (SAB0077), UniProt Q2YUU4, EC 4.1.2.4
  2-deoxy-D-ribose 5-phosphate = D-glyceraldehyde 3-phosphate + acetaldehyde [RHEA:12821]
  Location: Cytoplasm
  Function: Catalyzes a reversible aldol reaction between acetaldehyde and D-glyceraldehyde 3-phosphate to generate 2-deoxy-D-ribose 5-phosphate.
  Evidence for the pathway: by sequence model
Step 2 of 2: Deoxyribose-phosphate aldolase 2, gene deoC2 (SAB2021c), UniProt Q2YUL6, EC 4.1.2.4
  2-deoxy-D-ribose 5-phosphate = D-glyceraldehyde 3-phosphate + acetaldehyde [RHEA:12821]
  Location: Cytoplasm
  Function: Catalyzes a reversible aldol reaction between acetaldehyde and D-glyceraldehyde 3-phosphate to generate 2-deoxy-D-ribose 5-phosphate.
  Evidence for the pathway: by sequence model
